# Davidigenin
KEGG compound C09618
Also called: 4,2',4'-Trihydroxydihydrochalcone

Properties
* Formula: C15H14O4
* Exact mass: 258.0892
* Mol weight: 258.27

Classification
* Lipids > PK  Polyketides > PK12 Flavonoids > PK1212 Chalcones and dihydrochalcones
* Phytochemical compounds > Flavonoids > Flavonoids > Dihydrochalcones

Cross-references
* CAS: 23130-26-9
* PubChem: 11809
* ChEBI: 27655
* LIPIDMAPS: LMPK12120452
* KNApSAcK: C00007926
* J-GLOBAL: J23.023E
